Two possible neural circuits which may underlie the generation of the dual-peak response
Temporal properties of dual-peak responses of mouse retinal ganglion cells and effects of inhibitory pathways. Ru-Jia Yan, et al. Cogn Neurodyn. 2016 Jun;10(3):211-223. PMC4870406, F8

Two possible neural circuits which may underlie the generation of the dual-peak response. a Schematic illustration of the neural circuit in which an inhibitory signal generated by amacrine cell is superimposed on a sustained excitatory signal generated by bipolar cell to produce the dual-peak response. PR photoreceptor, ON BC ON-center bipolar cell, ON AC ST ON-center sluggish transient amacrine cell, the existence of which was previously reported (Marchiafava and Weiler ; Werblin ); ON-GC ON-center ganglion cell. The responses of the ON BC, ON ACST and ON GC are respectively plotted, with traces below illustrating the onset of the light stimulation and the dotted vertical lines marking the peak response. Gray arrows indicate sign conserving connections, while black arrow indicates sign inverting connection. b Schematic illustration of the neural circuit in which excitatory signals generated by two pathways with different latencies converge on the RGC. PR photoreceptor, ON BC ON-center bipolar cell, AC amacrine cell, ON-GC ON-center ganglion cell. The pathway related to the second response peak might involve a more complex amacrine cell network, and could be masked by the inhibitory inputs and induced when the inhibitory signals are weakened. The responses of the two pathways are plotted, with traces below illustrating the onset of the light stimulation and the dotted vertical lines marking the peak response. Gray arrows indicate sign conserving connections, while black arrow indicates sign inverting connections

Text mining of the figure suggests these Mus musculus genes: pr, Bc1, ac, Gc
